Regulon: AzrR regulon
Organism: Shewanella sp MR-4
Source: RegPrecise 3
Regulator type: Transcription factor
Regulation mode: repressor
Size: 3 genes in 2 operons
Method: comparative genomics reconstruction; positions are relative to the first gene's start codon
Biological process: Superoxide stress response
Effector: Paraquat
Regulator family: [Other]
Regulator locus tag: Shewmr4_2998
Regulog: AzrR - Shewanellaceae

Regulated operons:
Operon azrR
  Site: CTTTATTTAATCTTGTAAAG at -104 (score 6.5)
  azrR (Shewmr4_2998): putative transcriptional regulator of azoreductase, AsnC family
Operon azr-SO3586
  Site: CTTTACAAGATTAAATAAAG at -62 (score 6.5)
  azr (Shewmr4_2999): NADPH-dependent FMN reductase
  SO3586 (Shewmr4_3000): Glyoxalase family protein
